Subunit: SP100
Organism: Homo sapiens

Complexes listed under this subunit:
1. SP100 x2 [PDB; PDB:4ptb, PDB:5py1, PDB:5pz4, PDB:5pxu, PDB:5pz8, PDB:5pxm, PDB:5pyf, PDB:5pyv]